Identification and characterization of a novel sesquiterpene synthase, 4-amorphen-11-ol synthase, from Artemisia maritima
Identification and characterization of a novel sesquiterpene synthase, 4-amorphen-11-ol synthase, from Artemisia maritima. Paskorn Muangphrom, et al. Plant Biotechnol (Tokyo). 2018 Jun 25;35(2):113-121. PMC6879386, F1
